pelargonidin
Cavia porcellus, Comparative Toxicogenomics Database, MeSH C066957

Interactions in context:
- pelargonidin inhibits the reaction [Tetrachlorodibenzodioxin binds to AHR protein] (PMID 23419638)
